Quercetin degradation in Mycobacterium tuberculosis (strain CDC 1551 / Oshkosh)

Class: Flavonoid metabolism

Member: Putative quercetin 2,3-dioxygenase MT0190, gene MT0190, UniProt P9WI84, EC 1.13.11.24
  quercetin + O2 = 2-(3,4-dihydroxybenzoyloxy)-4,6-dihydroxybenzoate + CO [RHEA:15381]
  Cofactors: a divalent metal cation
  Function: Putative quercetin 2,3-dioxygenase.
